3-((2-fluorothiazol-4-yl)ethynyl)benzonitrile
Rattus norvegicus, Comparative Toxicogenomics Database, MeSH C575636

3-((2-fluorothiazol-4-yl)ethynyl)benzonitrile binds to protein:
- Grm5 (PMID 21207959)
